sucrose biosynthesis I (from photosynthesis)

Source: MetaCyc pathway diagram

Identifier: SUCSYN-PWY

Processes:
1. ATP + 3-phospho-D-glycerate <=> ADP + 13-DPG
   catalysed by: Pgk; phosphoglycerate kinase; plastidic 3-phosphoglycerate kinase [chloroplast] (inhibited by ATP [chloroplast]); phosphoglycerate kinase 2; PRP 2; cytosolic 3-phosphoglycerate kinase (inhibited by ATP)
2. H+ + NADH + 13-DPG <=> phosphate + D-glyceraldehyde 3-phosphate + NAD+
   catalysed by: glyceraldehyde 3-phosphate dehydrogenase; GAPDH; Gap; GAPDH (inhibited by 2,3-diphospho-D-glycerate, NADH); Gap (inhibited by D-glyceraldehyde 3-phosphate, arsenate, L-glyceraldehyde 3-phosphate); GapA (needs or is activated by arsenate) (inhibited by iodoacetate); glyceraldehyde 3-phosphate dehydrogenase (inhibited by p-chloromercuribenzoate, Cu2+, iodoacetamide, Hg2+); GapC (inhibited by β-D-fructose 1,6-bisphosphate, AMP, phosphoenolpyruvate, cyclic-AMP, ATP, NADH, ADP); GapA; glyceraldehyde-3-phosphate dehydrogenase; testis-specific glyceraldehyde-3-phosphate dehydrogenase; NAD-dependent glyceraldehyde-3-phosphate dehydrogenase [chloroplast]
3. D-glyceraldehyde 3-phosphate + DHAP <=> β-D-fructose 1,6-bisphosphate
   catalysed by: chloroplastic fructose-bisphosphate aldolase [chloroplast]; cytosolic fructose-bisphosphate aldolase; FbaA; 6-deoxy-5-ketofructose 1-phosphate synthase; fructose-1,6-biphosphate aldolase; fructose-bisphosphate aldolase C; fructose-1,6-phosphate aldolase (inhibited by DHAP); fructose-bisphosphate aldolase; cytosolic fructose-1,6-biphosphate aldolase (needs or is activated by D-ribose 5-phosphate) (inhibited by phosphoenolpyruvate, D-gluconate 6-phosphate, L-dehydro-ascorbate); Fba; FbaA (needs or is activated by K+, Zn2+, ammonium) (inhibited by EDTA, Ni2+); FbaB; cytosolic fructose-1,6-bisphosphate aldolase (inhibited by D-ribose 5-phosphate, AMP, ADP, ATP); fructose-bisphosphate aldolase B; D-fructose 1,6-bisphosphate aldolase; Fba (inhibited by EDTA); FbaB (needs or is activated by citrate) (inhibited by borohydride); Fba (needs or is activated by citrate); fructose-bisphosphate aldolase A
4. β-D-fructose 1,6-bisphosphate + H2O => phosphate + F6P
   catalysed by: fructose-1,6-bisphosphatase 2; Fbp (needs or is activated by citrate, sulfate, phosphoenolpyruvate, Mg2+) (inhibited by β-D-glucose 6-phosphate, phosphoenolpyruvate, β-D-fructose 2,6-bisphosphate, AMP); Fbp; FBPase [chloroplast stroma]; fructose-1,6-bisphosphatase [cytoplasm]; fructose-1,6-bisphosphatase 1; PhoA; YbhA; YggF (needs or is activated by Mn2+, L-dithiothreitol) (inhibited by Li+, phosphate, potassium chloride, ATP); D-fructose 1,6-bisphosphatase class 2/sedoheptulose 1,7-bisphosphatase (inhibited by AMP); GlpX (needs or is activated by Mn2+, phosphoenolpyruvate) (inhibited by Li+, ADP, phosphate)
5. F6P <=> D-glucopyranose 6-phosphate
   catalysed by: Pgi; glucose-6-phosphate isomerase; FruI; SA-36; Pgi (inhibited by D-gluconate 6-phosphate); plastidic phosphoglucose isomerase [plastid]; Pgi (inhibited by D-gluconate 6-phosphate, phosphoenolpyruvate); PHI [amyloplast] (inhibited by Zn2+ [amyloplast], Sr2+ [amyloplast], D-ribose 5-phosphate [amyloplast], D-ribulose 5-phosphate [amyloplast], Cd2+ [amyloplast], D-gluconate 6-phosphate [amyloplast], Ni2+ [amyloplast], Hg2+ [amyloplast]); PgiA (inhibited by α-D-mannopyranose 6-phosphate, β-D-fructofuranose 1-phosphate, β-D-fructose 1,6-bisphosphate); cytosolic glucose-6-phosphate isomerase [cytoplasm]
6. D-glucopyranose 6-phosphate <=> α-D-glucopyranose 1-phosphate
   catalysed by: Pgm (needs or is activated by cys, α-glucose 1,6-bisphosphate, Mg2+) (inhibited by dTDP, acetyl-CoA, Fe2+, coenzyme A, Be2+, p-chloromercuribenzoate, Al3+, GTP, α-D-glucopyranose 1-phosphate, Mn2+, Cu+, α-glucose 1,6-bisphosphate); phosphoglucomutase-1; AlgC; phosphoglucomutase-2 (inhibited by Li+); PGM 2; phosphoglucomutase (needs or is activated by cys, Mg2+, α-glucose 1,6-bisphosphate, his, 1H-imidazole) (inhibited by vanadate); PgmA (inhibited by β-D-fructose 2,6-bisphosphate); PGM 1 [cytoplasm]; StpPGM; PgcA; PgmA (needs or is activated by α-glucose 1,6-bisphosphate, Mg2+); PgmA; PGM 2 (needs or is activated by Mg2+); phosphoglucomutase
7. H+ + UTP + α-D-glucopyranose 1-phosphate <=> UDP-α-D-glucose + diphosphate
   catalysed by: UDP-glucose pyrophosphorylase; UDP-glucose pyrophosphorylase (needs or is activated by Mg2+) (inhibited by CDTA); Ugp; GalU; UDP-glucose pyrophosphorylase / UDP-galactose pyrophosphorylase; UDP-sugar pyrophosphorylase; UDP-glucose pyrophosphorylase 2; UDP-L-arabinose pyrophosphorylase [multifunctional] (needs or is activated by Mn2+, Mg2+) (inhibited by diphosphate); GtaB; UDP-galactose/glucose pyrophosphorylase; AT2G35020.1; AglF
8. UDP-α-D-glucose + F6P => UDP + sucrose 6F-phosphate + H+
   catalysed by: sucrose-phosphate synthase (needs or is activated by β-D-glucose 6-phosphate) (inhibited by D-sorbitol 6-phosphate); Sps (needs or is activated by ATP, Mg2+, β-D-fructose 1,6-bisphosphate) (inhibited by AMP, β-D-fructofuranose 1-phosphate, β-D-glucose 6-phosphate); sucrose phosphate synthase; 004842
9. H2O + sucrose 6F-phosphate => phosphate + sucrose
   catalysed by: Os01g0376700 (needs or is activated by Mg2+ [cytoplasm]) (inhibited by sucrose [cytoplasm], Zn2+ [cytoplasm]); Sps (needs or is activated by ATP, β-D-fructose 1,6-bisphosphate, Mg2+) (inhibited by AMP, β-D-glucose 6-phosphate, β-D-fructofuranose 1-phosphate)
